Stard13, StAR-related lipid transfer (START) domain containing 13 (Rattus norvegicus)

Lipid-related gene in the LIPID MAPS Proteome Database (LMP013569). Gene ID 498130. UniProt T2CBG9.

Synonyms: RGD1564816;
Alternate names: stAR-related lipid transfer protein 13; StAR-related lipid transfer domain containing 13;
Map Location: 12p12
Similarity: Contains START domain
GO function: lipid binding (IEA)
GO process: signal transduction (IEA)
GO component: intracellular (IEA)
Domains: Rho GTPase activation protein; Rho GTPase-activating protein domain; START-like domain; START_lipid-bd_dom; Sterile alpha motif/pointed domain